Organism: Rhizobium tropici

Member: Glycogen synthase, gene glgA, UniProt Q9EUT5, EC 2.4.1.21
  [(1->4)-alpha-D-glucosyl](n) + ADP-alpha-D-glucose = [(1->4)-alpha-D-glucosyl](n+1) + ADP + H(+) [RHEA:18189]
  Evidence for the pathway: by sequence model
Member: Glucose-1-phosphate adenylyltransferase, gene glgC, UniProt Q9EUT6, EC 2.7.7.27
  alpha-D-glucose 1-phosphate + ATP + H(+) = ADP-alpha-D-glucose + diphosphate [RHEA:12120]
  Evidence for the pathway: by sequence model

Pathway: glycogen biosynthesis (glycan biosynthesis) in Rhizobium tropici.
